Possible Homo sapiens genes, matched automatically to the figure's text: CDH1, FHL2, CTNNB1, APC, GSK3B, EPCAM

Caption: Schematic representation of signaling pathways involving EPCAM, proposed by Maetzel D et al. (2009)[]. (a) Cleavage of EPCAM by TACE and PS-2. (b)EPCAM signalling and possible cross-talk with E-cadherin and Wnt pathways. EPCAM signalling is induced by RIP, leading to EpICD nuclear translocation in a complex with FHL2 and -catenin. Within the nucleus, the EpICD complex interacts with Lef-1 and contacts DNA. Upon interference with E-cadherin, EPCAM may increase the availability of its interaction partner -catenin in the soluble fraction. Cross-talk with the Wnt pathway is conceivable at the level of -catenin and Lef-1 interactions with EpICD, and is known for induction of the EPCAM promoter by Tcf4 (Maetzel D, Denzel S, Mack B, et al., Nature Cell Biology 11, 162 – 171, 2009).
Paper: Germline deletions in the EPCAM gene as a cause of Lynch syndrome – literature review. Katarzyna Tutlewska, et al. Hered Cancer Clin Pract. 2013;11(1):9-9. PMC3765447, Figure 3
Pathway figure: Signaling pathways involving EPCAM, proposed by Maetzel D et al
